Choline (part 27 of 28)
Mus musculus, Comparative Toxicogenomics Database, MeSH D002794

- [Methionine deficiency co-treated with Choline deficiency co-treated with Folic Acid deficiency] results in decreased methylation of ZCCHC13 gene (PMID 20938992)
- [Methionine deficiency co-treated with Choline deficiency co-treated with Folic Acid deficiency] results in decreased expression of ZCCHC14 mRNA (PMID 20938992)
- [Methionine deficiency co-treated with Choline deficiency co-treated with Folic Acid deficiency] results in increased methylation of ZCCHC3 gene (PMID 20938992)
- [Methionine deficiency co-treated with Choline deficiency co-treated with Folic Acid deficiency] results in decreased methylation of ZDHHC21 gene (PMID 20938992)
- [Methionine deficiency co-treated with Choline deficiency co-treated with Folic Acid deficiency] results in decreased methylation of ZDHHC5 gene (PMID 20938992)
- [Methionine deficiency co-treated with Choline deficiency co-treated with Folic Acid deficiency] results in decreased expression of ZEB1 protein (PMID 20548288)
- [Methionine deficiency co-treated with Choline deficiency co-treated with Folic Acid deficiency] results in decreased methylation of ZEB1 gene (PMID 20938992)
- [Methionine deficiency co-treated with Choline deficiency co-treated with Folic Acid deficiency] results in increased expression of ZEB2 mRNA (PMID 20938992)
- [Methionine deficiency co-treated with Choline deficiency co-treated with Folic Acid deficiency] results in decreased methylation of and results in increased expression of ZFAND2A (PMID 20938992)
- [Methionine deficiency co-treated with Choline deficiency co-treated with Folic Acid deficiency] results in decreased methylation of ZFAND2A gene (PMID 20938992)
- [Methionine deficiency co-treated with Choline deficiency co-treated with Folic Acid deficiency] results in increased expression of ZFAND2A mRNA (PMID 20938992)
- [Methionine deficiency co-treated with Choline deficiency co-treated with Folic Acid deficiency] results in increased methylation of ZFP1 gene (PMID 20938992)
- [Methionine deficiency co-treated with Choline deficiency co-treated with Folic Acid deficiency] results in decreased methylation of ZFP11 gene (PMID 20938992)
- [Methionine deficiency co-treated with Choline deficiency co-treated with Folic Acid deficiency] results in decreased expression of ZFP125 mRNA (PMID 20938992)
- [Methionine deficiency co-treated with Choline deficiency co-treated with Folic Acid deficiency] results in increased expression of ZFP13 mRNA (PMID 20938992)
- [Methionine deficiency co-treated with Choline deficiency co-treated with Folic Acid deficiency] results in increased methylation of ZFP14 gene (PMID 20938992)
- [Methionine deficiency co-treated with Choline deficiency co-treated with Folic Acid deficiency] results in decreased methylation of ZFP213 gene (PMID 20938992)
- [Methionine deficiency co-treated with Choline deficiency co-treated with Folic Acid deficiency] results in decreased methylation of ZFP248 gene (PMID 20938992)
- [Methionine deficiency co-treated with Choline deficiency co-treated with Folic Acid deficiency] results in decreased expression of ZFP280B mRNA (PMID 20938992)
- [Methionine deficiency co-treated with Choline deficiency co-treated with Folic Acid deficiency] results in increased expression of ZFP286 mRNA (PMID 20938992)
- [Methionine deficiency co-treated with Choline deficiency co-treated with Folic Acid deficiency] results in decreased expression of ZFP30 mRNA (PMID 20938992)
- [Methionine deficiency co-treated with Choline deficiency co-treated with Folic Acid deficiency] results in decreased methylation of ZFP316 gene (PMID 20938992)
- [Methionine deficiency co-treated with Choline deficiency co-treated with Folic Acid deficiency] results in increased expression of ZFP324 mRNA (PMID 20938992)
- [Methionine deficiency co-treated with Choline deficiency co-treated with Folic Acid deficiency] results in decreased methylation of ZFP329 gene (PMID 20938992)
- [Methionine deficiency co-treated with Choline deficiency co-treated with Folic Acid deficiency] results in decreased methylation of ZFP335 gene (PMID 20938992)
- [Methionine deficiency co-treated with Choline deficiency co-treated with Folic Acid deficiency] results in decreased methylation of ZFP346 gene (PMID 20938992)
- [Methionine deficiency co-treated with Choline deficiency co-treated with Folic Acid deficiency] results in decreased methylation of ZFP354C gene (PMID 20938992)
- [Methionine deficiency co-treated with Choline deficiency co-treated with Folic Acid deficiency] results in decreased methylation of ZFP367 gene (PMID 20938992)
- [Methionine deficiency co-treated with Choline deficiency co-treated with Folic Acid deficiency] results in increased methylation of and results in decreased expression of ZFP367 (PMID 20938992)
- [Methionine deficiency co-treated with Choline deficiency co-treated with Folic Acid deficiency] results in increased methylation of ZFP36L1 gene (PMID 20938992)
- [Methionine deficiency co-treated with Choline deficiency co-treated with Folic Acid deficiency] results in decreased methylation of ZFP36L2 gene (PMID 20938992)
- [Methionine deficiency co-treated with Choline deficiency co-treated with Folic Acid deficiency] results in decreased expression of ZFP385B mRNA (PMID 20938992)
- [Methionine deficiency co-treated with Choline deficiency co-treated with Folic Acid deficiency] results in increased expression of ZFP40 mRNA (PMID 20938992)
- [Methionine deficiency co-treated with Choline deficiency co-treated with Folic Acid deficiency] results in increased methylation of ZFP423 gene (PMID 20938992)
- [Methionine deficiency co-treated with Choline deficiency co-treated with Folic Acid deficiency] results in increased methylation of ZFP438 gene (PMID 20938992)
- [Methionine deficiency co-treated with Choline deficiency co-treated with Folic Acid deficiency] results in decreased methylation of ZFP444 gene (PMID 20938992)
- [Methionine deficiency co-treated with Choline deficiency co-treated with Folic Acid deficiency] results in increased expression of ZFP449 mRNA (PMID 20938992)
- [Methionine deficiency co-treated with Choline deficiency co-treated with Folic Acid deficiency] results in increased expression of ZFP462 mRNA (PMID 20938992)
- [Methionine deficiency co-treated with Choline deficiency co-treated with Folic Acid deficiency] results in decreased methylation of ZFP503 gene (PMID 20938992)
- [Methionine deficiency co-treated with Choline deficiency co-treated with Folic Acid deficiency] results in increased expression of ZFP52 mRNA (PMID 20938992)
- [Methionine deficiency co-treated with Choline deficiency co-treated with Folic Acid deficiency] results in increased methylation of ZFP524 gene (PMID 20938992)
- [Methionine deficiency co-treated with Choline deficiency co-treated with Folic Acid deficiency] results in increased methylation of ZFP553 gene (PMID 20938992)
- [Methionine deficiency co-treated with Choline deficiency co-treated with Folic Acid deficiency] results in increased methylation of ZFP574 gene (PMID 20938992)
- [Methionine deficiency co-treated with Choline deficiency co-treated with Folic Acid deficiency] results in increased expression of ZFP608 mRNA (PMID 20938992)
- [Methionine deficiency co-treated with Choline deficiency co-treated with Folic Acid deficiency] results in increased expression of ZFP61 mRNA (PMID 20938992)
- [Methionine deficiency co-treated with Choline deficiency co-treated with Folic Acid deficiency] results in decreased expression of ZFP617 mRNA (PMID 20938992)
- [Methionine deficiency co-treated with Choline deficiency co-treated with Folic Acid deficiency] results in decreased methylation of ZFP62 gene (PMID 20938992)
- [Methionine deficiency co-treated with Choline deficiency co-treated with Folic Acid deficiency] results in increased methylation of ZFP622 gene (PMID 20938992)
- [Methionine deficiency co-treated with Choline deficiency co-treated with Folic Acid deficiency] results in increased expression of ZFP641 mRNA (PMID 20938992)
- [Methionine deficiency co-treated with Choline deficiency co-treated with Folic Acid deficiency] results in increased methylation of ZFP644 gene (PMID 20938992)
- [Methionine deficiency co-treated with Choline deficiency co-treated with Folic Acid deficiency] results in increased methylation of ZFP664 gene (PMID 20938992)
- [Methionine deficiency co-treated with Choline deficiency co-treated with Folic Acid deficiency] results in decreased methylation of ZFP668 gene (PMID 20938992)
- [Methionine deficiency co-treated with Choline deficiency co-treated with Folic Acid deficiency] results in increased methylation of ZFP68 gene (PMID 20938992)
- [Methionine deficiency co-treated with Choline deficiency co-treated with Folic Acid deficiency] results in decreased methylation of ZFP687 gene (PMID 20938992)
- [Methionine deficiency co-treated with Choline deficiency co-treated with Folic Acid deficiency] results in decreased expression of ZFP689 mRNA (PMID 20938992)
- [Methionine deficiency co-treated with Choline deficiency co-treated with Folic Acid deficiency] results in decreased methylation of ZFP691 gene (PMID 20938992)
- [Methionine deficiency co-treated with Choline deficiency co-treated with Folic Acid deficiency] results in increased methylation of ZFP707 gene (PMID 20938992)
- [Methionine deficiency co-treated with Choline deficiency co-treated with Folic Acid deficiency] results in decreased methylation of ZFP715 gene (PMID 20938992)
- [Methionine deficiency co-treated with Choline deficiency co-treated with Folic Acid deficiency] results in decreased expression of ZFP74 mRNA (PMID 20938992)
- [Methionine deficiency co-treated with Choline deficiency co-treated with Folic Acid deficiency] results in increased methylation of ZFP768 gene (PMID 20938992)
- [Methionine deficiency co-treated with Choline deficiency co-treated with Folic Acid deficiency] results in increased expression of ZFP82 mRNA (PMID 20938992)
- [Methionine deficiency co-treated with Choline deficiency co-treated with Folic Acid deficiency] results in increased methylation of ZFP827 gene (PMID 20938992)
- [Methionine deficiency co-treated with Choline deficiency co-treated with Folic Acid deficiency] results in decreased expression of ZFP84 mRNA (PMID 20938992)
- [Methionine deficiency co-treated with Choline deficiency co-treated with Folic Acid deficiency] results in increased expression of ZFP9 mRNA (PMID 20938992)
- [Methionine deficiency co-treated with Choline deficiency co-treated with Folic Acid deficiency] results in decreased methylation of and results in increased expression of ZFP90 (PMID 20938992)
- [Methionine deficiency co-treated with Choline deficiency co-treated with Folic Acid deficiency] results in decreased methylation of ZFP90 gene (PMID 20938992)
- [Methionine deficiency co-treated with Choline deficiency co-treated with Folic Acid deficiency] results in increased expression of ZFP90 mRNA (PMID 20938992)
- [Methionine deficiency co-treated with Choline deficiency co-treated with Folic Acid deficiency] results in increased methylation of ZFP91 gene (PMID 20938992)
- [Methionine deficiency co-treated with Choline deficiency co-treated with Folic Acid deficiency] results in decreased methylation of ZFYVE16 gene (PMID 20938992)
- [Methionine deficiency co-treated with Choline deficiency co-treated with Folic Acid deficiency] results in increased methylation of ZHX2 gene (PMID 20938992)
- [Methionine deficiency co-treated with Choline deficiency co-treated with Folic Acid deficiency] results in increased methylation of ZIC1 gene (PMID 20938992)
- [Methionine deficiency co-treated with Choline deficiency co-treated with Folic Acid deficiency] results in increased methylation of ZIC3 gene (PMID 20938992)
- [Methionine deficiency co-treated with Choline deficiency co-treated with Folic Acid deficiency] results in increased expression of ZIK1 mRNA (PMID 20938992)
- [Methionine deficiency co-treated with Choline deficiency co-treated with Folic Acid deficiency] results in decreased methylation of ZMIZ1 gene (PMID 20938992)
- [Methionine deficiency co-treated with Choline deficiency co-treated with Folic Acid deficiency] results in decreased methylation of ZMYM6 gene (PMID 20938992)
- [Methionine deficiency co-treated with Choline deficiency co-treated with Folic Acid deficiency] results in decreased expression of ZNRF1 mRNA (PMID 20938992)
- [Methionine deficiency co-treated with Choline deficiency co-treated with Folic Acid deficiency] results in decreased methylation of ZPBP gene (PMID 20938992)
- [Methionine deficiency co-treated with Choline deficiency co-treated with Folic Acid deficiency] results in decreased methylation of ZSCAN12 gene (PMID 20938992)
- [Methionine deficiency co-treated with Choline deficiency co-treated with Folic Acid deficiency] results in decreased methylation of ZSWIM4 gene (PMID 20938992)
- [Methionine deficiency co-treated with Choline deficiency co-treated with Folic Acid deficiency] results in decreased expression of ZSWIM5 mRNA (PMID 20938992)

Effects on cell and tissue processes:
- [Methionine deficiency co-treated with Choline deficiency] results in increased activation of protein kinase B activity, in Liver (PMID 25712622)
- Quercetin inhibits the reaction [[Methionine deficiency co-treated with Choline deficiency] results in increased activation of protein kinase B activity], in Liver (PMID 25712622)
- [bisphenol F affects amine metabolic process] which results in increased abundance of Choline, in Liver (PMID 38685157)
- [Choline deficiency co-treated with Folic Acid deficiency] results in increased apoptotic process, in Liver (PMID 23439872)
- [Methionine deficiency co-treated with Choline deficiency co-treated with Dietary Fats] results in increased apoptotic process, in Liver (PMID 31678261)
- Smoke affects the reaction [[Methionine deficiency co-treated with Choline deficiency co-treated with Dietary Fats] results in increased apoptotic process], in Liver (PMID 31678261)
- Choline inhibits the reaction [[acyl-ghrelin affects cellular calcium ion homeostasis] which results in increased abundance of Calcium], in Hypothalamus, Neurons, Intracellular Space (PMID 28877214)
- [bisphenol S affects cellular response to xenobiotic stimulus] which results in increased abundance of Choline, in Liver (PMID 30145421)
- alisol A 24-acetate inhibits the reaction [[Choline deficiency co-treated with Methionine deficiency] results in increased cholesterol biosynthetic process], in Serum (PMID 29883724)
- alisol A 24-acetate inhibits the reaction [[Methionine deficiency co-treated with Choline deficiency] results in increased cholesterol biosynthetic process], in Serum (PMID 27773935)
- Chenodeoxycholic Acid affects the reaction [alisol A 24-acetate inhibits the reaction [[Choline deficiency co-treated with Methionine deficiency] results in increased cholesterol biosynthetic process]], in Liver (PMID 29883724)
- [Choline deficiency co-treated with Methionine deficiency] results in increased cholesterol biosynthetic process, in Serum (PMID 29883724)
- [Choline deficiency co-treated with Methionine deficiency] results in increased cholesterol biosynthetic process, in Liver (PMID 29883724)
- Choline results in increased cholesterol biosynthetic process, in Serum (PMID 27567547)
- [Methionine deficiency co-treated with Choline deficiency co-treated with Dietary Fats] affects cholesterol biosynthetic process, in Liver (PMID 31678261)
- [[Methionine deficiency co-treated with Choline deficiency co-treated with Dietary Fats] affects cholesterol biosynthetic process] which results in increased abundance of Cholesterol, in Liver (PMID 31678261)
- [Methionine deficiency co-treated with Choline deficiency] results in increased cholesterol biosynthetic process, in Serum (PMID 27773935)
- Smoke promotes the reaction [[[Methionine deficiency co-treated with Choline deficiency co-treated with Dietary Fats] affects cholesterol biosynthetic process] which results in increased abundance of Cholesterol], in Liver (PMID 31678261)
- Ursolic Acid inhibits the reaction [Choline results in increased cholesterol biosynthetic process], in Serum (PMID 27567547)
- 5-(3-methoxy-5-(4-methoxystyryl)phenoxy)-2,2-dimethylpentanoic acid analog inhibits the reaction [[Methionine deficiency co-treated with Choline deficiency] results in decreased cholesterol homeostasis], in Liver (PMID 30745416)
- 5-(3-methoxy-5-(4-methoxystyryl)phenoxy)-2,2-dimethylpentanoic acid analog inhibits the reaction [[Methionine deficiency co-treated with Choline deficiency] results in decreased cholesterol homeostasis], in Serum (PMID 30745416)
- 5-(3-methoxy-5-(4-methoxystyryl)phenoxy)-2,2-dimethylpentanoic acid analog inhibits the reaction [[[Methionine deficiency co-treated with Choline deficiency] results in decreased cholesterol homeostasis] which results in decreased abundance of Cholesterol, HDL], in Serum (PMID 30745416)
- 5-(3-methoxy-5-(4-methoxystyryl)phenoxy)-2,2-dimethylpentanoic acid analog inhibits the reaction [[[Methionine deficiency co-treated with Choline deficiency] results in decreased cholesterol homeostasis] which results in increased abundance of Cholesterol], in Liver (PMID 30745416)
- [Choline deficiency co-treated with Amino Acids co-treated with Dietary Fats] results in decreased cholesterol homeostasis, in Serum (PMID 32579995)
- [[Choline deficiency co-treated with Amino Acids co-treated with Dietary Fats] results in decreased cholesterol homeostasis] which affects the abundance of Cholesterol, LDL, in Serum (PMID 32579995)
- [[Choline deficiency co-treated with Amino Acids co-treated with Dietary Fats] results in decreased cholesterol homeostasis] which results in decreased abundance of Cholesterol, in Serum (PMID 32579995)
- [[Choline deficiency co-treated with Amino Acids co-treated with Dietary Fats] results in decreased cholesterol homeostasis] which results in decreased abundance of Cholesterol, HDL, in Serum (PMID 32579995)
- [Methionine deficiency co-treated with Choline deficiency] results in decreased cholesterol homeostasis, in Liver (PMID 28133511, 30745416)
- [Methionine deficiency co-treated with Choline deficiency] results in decreased cholesterol homeostasis, in Serum (PMID 28133511, 30745416)
- [[Methionine deficiency co-treated with Choline deficiency] results in decreased cholesterol homeostasis] which results in decreased abundance of Cholesterol, HDL, in Serum (PMID 30745416)
- [[Methionine deficiency co-treated with Choline deficiency] results in decreased cholesterol homeostasis] which results in increased abundance of Cholesterol, in Liver (PMID 28133511, 30745416)
- [[Methionine deficiency co-treated with Choline deficiency] results in decreased cholesterol homeostasis] which results in increased abundance of Cholesterol, in Serum (PMID 28133511)
- obeticholic acid inhibits the reaction [[Methionine deficiency co-treated with Choline deficiency] results in decreased cholesterol homeostasis], in Liver (PMID 30745416)
- obeticholic acid inhibits the reaction [[[Methionine deficiency co-treated with Choline deficiency] results in decreased cholesterol homeostasis] which results in increased abundance of Cholesterol], in Liver (PMID 30745416)
- Atorvastatin inhibits the reaction [[[Methionine deficiency co-treated with Choline deficiency] affects cholesterol metabolic process] which results in decreased abundance of Cholesterol, LDL], in Serum (PMID 37023836)
- Emodin inhibits the reaction [[[Methionine deficiency co-treated with Choline deficiency] affects cholesterol metabolic process] which results in decreased abundance of Cholesterol, LDL], in Serum (PMID 37023836)
- [Methionine deficiency co-treated with Choline deficiency] affects cholesterol metabolic process, in Serum (PMID 37023836)
- [[Methionine deficiency co-treated with Choline deficiency] affects cholesterol metabolic process] which results in decreased abundance of Cholesterol, in Serum (PMID 37023836)
- [[Methionine deficiency co-treated with Choline deficiency] affects cholesterol metabolic process] which results in decreased abundance of Cholesterol, HDL, in Serum (PMID 37023836)
- [[Methionine deficiency co-treated with Choline deficiency] affects cholesterol metabolic process] which results in decreased abundance of Cholesterol, LDL, in Serum (PMID 37023836)
- rhein inhibits the reaction [[[Methionine deficiency co-treated with Choline deficiency] affects cholesterol metabolic process] which results in decreased abundance of Cholesterol, LDL], in Serum (PMID 37023836)
- [bisphenol A affects choline metabolic process] which results in decreased abundance of Choline, in Liver (PMID 31778932)
- [bisphenol S affects choline metabolic process] which results in decreased abundance of Choline, in Liver (PMID 31778932)
- [Cadmium affects choline metabolic process] which results in increased abundance of Choline, in Lung (PMID 27401458)
- [Cisplatin affects choline metabolic process] which affects the abundance of Choline, in Serum (PMID 35447140)
- [decabromodiphenyl ethane affects choline metabolic process] which results in decreased abundance of Choline, in Liver (PMID 35817173)
- [endosulfan sulfate affects choline metabolic process] which results in decreased abundance of Choline, in Serum (PMID 33070067)
- Omeprazole affects the reaction [[Cisplatin affects choline metabolic process] which affects the abundance of Choline], in Serum (PMID 35447140)
- [perfluorooctane sulfonic acid affects choline metabolic process] which results in increased abundance of Choline, in Liver (PMID 31926186)
- Atorvastatin inhibits the reaction [[Methionine deficiency co-treated with Choline deficiency] results in increased collagen fibril organization], in Liver (PMID 37023836)
- CYBB protein affects the reaction [[Methionine deficiency co-treated with Choline deficiency] results in increased collagen fibril organization], in Liver (PMID 39500482)
- Emodin inhibits the reaction [[Methionine deficiency co-treated with Choline deficiency] results in increased collagen fibril organization], in Liver (PMID 37023836)
- fuzheng huayu inhibits the reaction [[Methionine deficiency co-treated with Choline deficiency] results in increased collagen fibril organization], in Liver (PMID 38042390)
- [Methionine deficiency co-treated with Choline deficiency] results in increased collagen fibril organization, in Liver (PMID 37023836, 38042390, 39500482)
- NLRP3 protein affects the reaction [[Methionine deficiency co-treated with Choline deficiency] results in increased collagen fibril organization], in Liver (PMID 39500482)
- rhein inhibits the reaction [[Methionine deficiency co-treated with Choline deficiency] results in increased collagen fibril organization], in Liver (PMID 37023836)
- tianhuang inhibits the reaction [[Methionine deficiency co-treated with Choline deficiency] results in increased collagen fibril organization], in Liver (PMID 38042390)
- Ursolic Acid inhibits the reaction [[Methionine deficiency co-treated with Choline deficiency] results in increased collagen fibril organization], in Liver (PMID 39500482)
- [Methionine deficiency co-treated with Choline deficiency] affects diacylglycerol metabolic process, in Liver (PMID 28100771)
- [[Methionine deficiency co-treated with Choline deficiency] affects diacylglycerol metabolic process] which results in increased abundance of Diglycerides, in Liver (PMID 28100771)
- [Methionine co-treated with Choline co-treated with Folic Acid co-treated with Betaine co-treated with Vitamin B 12 co-treated with Zinc] inhibits the reaction [[Phenobarbital affects DNA methylation] which results in decreased abundance of 5-hydroxymethylcytosine], in Liver (PMID 33549593)
- 5-(3-methoxy-5-(4-methoxystyryl)phenoxy)-2,2-dimethylpentanoic acid analog inhibits the reaction [[Methionine deficiency co-treated with Choline deficiency] results in decreased fatty acid homeostasis], in Liver (PMID 30745416)
- 5-(3-methoxy-5-(4-methoxystyryl)phenoxy)-2,2-dimethylpentanoic acid analog inhibits the reaction [[[Methionine deficiency co-treated with Choline deficiency] results in decreased fatty acid homeostasis] which results in increased abundance of Fatty Acids, Nonesterified], in Liver (PMID 30745416)
- [Methionine deficiency co-treated with Choline deficiency] results in decreased fatty acid homeostasis, in Liver (PMID 30745416)
- [[Methionine deficiency co-treated with Choline deficiency] results in decreased fatty acid homeostasis] which results in increased abundance of Fatty Acids, Nonesterified, in Liver (PMID 30745416)
- obeticholic acid inhibits the reaction [[Methionine deficiency co-treated with Choline deficiency] results in decreased fatty acid homeostasis], in Liver (PMID 30745416)
- obeticholic acid inhibits the reaction [[[Methionine deficiency co-treated with Choline deficiency] results in decreased fatty acid homeostasis] which results in increased abundance of Fatty Acids, Nonesterified], in Liver (PMID 30745416)
- Resveratrol inhibits the reaction [[Methionine deficiency co-treated with Choline deficiency] results in decreased fatty acid homeostasis], in Liver (PMID 30745416)
- Resveratrol inhibits the reaction [[[Methionine deficiency co-treated with Choline deficiency] results in decreased fatty acid homeostasis] which results in increased abundance of Fatty Acids, Nonesterified], in Liver (PMID 30745416)
- [Methionine deficiency co-treated with Choline deficiency] affects fatty acid metabolic process, in Liver (PMID 28100771)
- [[Methionine deficiency co-treated with Choline deficiency] affects fatty acid metabolic process] which results in increased abundance of Fatty Acids, Nonesterified, in Liver (PMID 28100771)
- Choline inhibits the reaction [Sodium Fluoride results in decreased forebrain development], in Neocortex (PMID 36286330)
- [Choline deficiency co-treated with Methionine deficiency] affects glucose homeostasis, in Serum (PMID 25178843)
- [[Choline deficiency co-treated with Methionine deficiency] affects glucose homeostasis] which results in decreased abundance of Blood Glucose, in Serum (PMID 25178843)
- [Methionine deficiency co-treated with Choline deficiency] results in decreased glucose homeostasis, in Liver (PMID 28100771)
- [[Methionine deficiency co-treated with Choline deficiency] results in decreased glucose homeostasis] which results in decreased abundance of Blood Glucose, in Liver (PMID 28100771)
- Methionine inhibits the reaction [[Choline deficiency co-treated with Methionine deficiency] affects glucose homeostasis], in Serum (PMID 25178843)
- Methionine inhibits the reaction [[[Choline deficiency co-treated with Methionine deficiency] affects glucose homeostasis] which results in decreased abundance of Blood Glucose], in Serum (PMID 25178843)
- Choline results in decreased glutathione peroxidase activity, in Liver (PMID 27567547)
- Ursolic Acid inhibits the reaction [Choline results in decreased glutathione peroxidase activity], in Liver (PMID 27567547)
- [penconazole affects glycolipid metabolic process] which results in increased abundance of Choline, in Liver (PMID 31733957)
- Choline inhibits the reaction [Sodium Fluoride results in decreased hippocampus development], in Hippocampus (PMID 36286330)
- [Methionine deficiency co-treated with Choline deficiency] affects host-mediated regulation of intestinal microbiota composition, in Intestines (PMID 39500482)
- Ursolic Acid affects the reaction [[Methionine deficiency co-treated with Choline deficiency] affects host-mediated regulation of intestinal microbiota composition], in Intestines (PMID 39500482)
- alisol A 24-acetate inhibits the reaction [[Choline deficiency co-treated with Methionine deficiency] results in increased inflammatory response], in Liver (PMID 29883724)
- [Choline deficiency co-treated with Methionine deficiency] results in increased inflammatory response, in Liver (PMID 29883724)
- chrysin inhibits the reaction [[Methionine deficiency co-treated with Choline deficiency] results in increased inflammatory response], in Liver (PMID 32220030)
- fuzheng huayu inhibits the reaction [[[Methionine deficiency co-treated with Choline deficiency] results in increased inflammatory response] which results in increased macrophage migration], in Liver (PMID 38042390)
- [Methionine deficiency co-treated with Choline deficiency] results in increased inflammatory response, in Liver (PMID 27984176, 32220030, 38042390)
- [[Methionine deficiency co-treated with Choline deficiency] results in increased inflammatory response] which results in increased macrophage migration, in Liver (PMID 38042390)
- olaparib inhibits the reaction [[Methionine deficiency co-treated with Choline deficiency] results in increased inflammatory response], in Liver (PMID 27984176)
- tianhuang inhibits the reaction [[[Methionine deficiency co-treated with Choline deficiency] results in increased inflammatory response] which results in increased macrophage migration], in Liver (PMID 38042390)
